Organism: Prochlorococcus marinus (strain MIT 9312)

Member: Glycogen synthase, gene glgA (PMT9312_0609), UniProt Q31BS5, EC 2.4.1.21
  [(1->4)-alpha-D-glucosyl](n) + ADP-alpha-D-glucose = [(1->4)-alpha-D-glucosyl](n+1) + ADP + H(+) [RHEA:18189]
  Evidence for the pathway: by sequence model
Member: 1,4-alpha-glucan branching enzyme GlgB, gene glgB (PMT9312_0584), UniProt Q31BV0, EC 2.4.1.18
  Transfers a segment of a (1->4)-alpha-D-glucan chain to a primary hydroxy group in a similar glucan chain.
  Evidence for the pathway: by sequence model

Pathway: glycogen biosynthesis (glycan biosynthesis) in Prochlorococcus marinus (strain MIT 9312).
